Automatic matches of the figure's words to Homo sapiens gene names (unchecked): FGF19, FGF18, FGF17, NOTCH3, FGF3, FGF1, FGF2, FGF23, WNT6, FGF8, NOTCH2, NOTCH1, WNT7B, WNT7A, FGF16, FGF4, FGF5, WNT8A, NOTCH4, WNT2, WNT5A, WNT10A, WNT5B, WNT3A, CDKN1B, WNT3, FGF14, WNT8B, FGF7, FGF9, FGF10, FGF6, FGF12, WNT10B, WNT11, FGF11, WNT4, WNT1, FGF21, WNT16, WNT9B, FGF13, FGF20, FGF22, WNT9A, WNT2B

Caption: The organ of Corti harbors HCs, which are vulnerable to infections and many pharmaceutical drugs such as aminoglycoside antibodies, for example, streptomycin and neomycin, and the chemotherapeutic agent cisplatin. Most importantly, HCs can be damaged by acoustic trauma. In nonmammalian vertebrates such as birds, after ototoxic drugs or damaged by noise, the inner ear sensory HCs can regenerate spontaneously and eventually replace the damaged HCs, thus maintaining and restoring the function of sensory epithelium [, ]. However, in mammals, spontaneous HC regeneration in vivo has only been identified in neonatal cochleae and also the number of regenerated HCs is quite low; as a result the hearing loss is permanent in mammals [, ]. It is thought that the mammalian inner ear HCs and SCs originate from the common precursor cells and some of the reported studies suggested that some SCs become HCs when the microenvironment changes, such as damage to HCs and activation of particular genes; SCs can continue to differentiate to form HCs [, ]. Thus, currently some of the SCs are more commonly recognized as progenitor cells in regenerating HCs. At present, in view of the origin and regeneration of mammalian HCs, there are mainly two mechanisms of HCs regeneration from SCs, one is mitotic division of SC and the other is transdifferentiation [–]. In mitotic division, the SCs can divide and then their daughter cells undergo differentiating into HCs in some portions. In transdifferentiation, the SCs directly undergo phenotypic conversion and thus transdifferentiate into a HC without mitosis. Many studies have been done that illustrated the important factors, which are involved in the process of HC differentiation, such as Atoh1, p27Kip1, and Rb. Also, the cell signaling pathways, such as Notch, Wnt, and FGF signaling pathway, play important roles in HC regeneration ().
Paper: Mammalian Cochlear Hair Cell Regeneration and Ribbon Synapse Reformation. Xiaoling Lu, et al. Neural Plast. 2016;2016:2523458. PMC5227174, F2
Pathway figure: Organ of Corti harbors HCs, which are vulnerable to infections and many pharmaceutical drugs such as aminoglycoside antibodies, for example, streptomycin and neomycin, and the chemotherapeutic agent cisplatin
